Possible Homo sapiens genes, matched automatically to the figure's text: CXCL1, STAT1, CXCL9, CXCL10, CXCL11, LCN2, PDC, IL19, STAT3, CCL20, CCR6, CD83

Caption: Psoriasis initiation begins with environmental triggers and/or loss of tolerance, which leads to activation of plasmacytoid dendritic cells (pDCs) and IL-23-producing dermal DCs. Several pro-inflammatory DC cell populations present psoriasis autoantigens and trigger T17 cell polarization and clonal expansion. Activated T17 cells produce key cytokines including IL-17, IL-26, IL-29, and TNFα that act on epidermal keratinocytes to promote a feed-forward inflammatory response in skin. IL-17 acting alone or synergistically with TNFα induces expression of psoriasis-related genes in keratinocytes leading to epidermal hyperplasia and the production of antimicrobial peptides (e.g. hBD2, S100s, and LL37/cathelicidin). Keratinocyte-derived CCR20 recruits CCR6+ cells (IL-23-producing TIP-DCs and IL-17-producing T cells) to further promote inflammation. CXCL1/2/3/5/8 are also produced by keratinocytes and recruit neutrophils and macrophages into inflamed skin. IL-23 promotes the clonal expansion and differentiation of T22 cells that produce IL-22, which works together with IL-19/IL-36γ to alter the terminal differentiation and proliferation of keratinocytes. IL-12 produced by activated DCs as well as keratinocyte-derived CXCL9/10/11 promotes the influx of Th1 cells into lesional psoriatic skin. Type 3 innate lymphoid cells (ILC3) in the skin also produce IL-17 and IL-22, which contribute to the development of skin inflammation.
Paper: Discovery of the IL-23/IL-17 Signaling Pathway and the Treatment of Psoriasis. Jason E. Hawkes, et al. J Immunol. 2018 Sep 15;201(6):1605-1613. PMC6129988, Figure 1
Pathway figure: Current pathogenic model of psoriasis
